PI 620
Homo sapiens, Comparative Toxicogenomics Database, MeSH C544307

PI 620 results in decreased phosphorylation of protein:
- AKT1, GSK3B, RPS6KB1 (PMID 19584227)
